L-arginine biosynthesis in Porphyra purpurea (Red seaweed) (Ulva purpurea)

Class: Amino-acid biosynthesis

Sub-pathway: N(2)-acetyl-L-ornithine from L-glutamate
Step 2 of 4: Acetylglutamate kinase, gene argB, UniProt P69365, EC 2.7.2.8
  N-acetyl-L-glutamate + ATP = N-acetyl-L-glutamyl 5-phosphate + ADP [RHEA:14629]
  Location: Plastid, chloroplast
  Function: Catalyzes the ATP-dependent phosphorylation of N-acetyl-L-glutamate.
  Evidence for the pathway: by sequence model

Sub-pathway: carbamoyl phosphate from bicarbonate
Step 1 of 1: Carbamoyl phosphate synthase small chain, gene carA, UniProt P51201, EC 6.3.5.5
  hydrogencarbonate + L-glutamine + 2 ATP + H2O = carbamoyl phosphate + L-glutamate + 2 ADP + phosphate + 2 H(+) [RHEA:18633]
  L-glutamine + H2O = L-glutamate + NH4(+) [RHEA:15889]
  Location: Plastid, chloroplast
  Function: Small subunit of the glutamine-dependent carbamoyl phosphate synthetase (CPSase). CPSase catalyzes the formation of carbamoyl phosphate from the ammonia moiety of glutamine, carbonate, and phosphate donated by ATP, constituting the first step of 2 biosynthetic pathways, one leading to arginine and/or urea and the other to pyrimidine nucleotides. The small subunit (glutamine amidotransferase) binds and cleaves glutamine to supply the large subunit with the substrate ammonia.
  Evidence for the pathway: by sequence model
